A compound

## Properties
Formula: C39H58O4
Exact mass: 590.4335
Mol weight: 590.87

## Classification
Lipids > PR  Prenol lipids > PR02 Quinones and hydroquinones > PR0201 Ubiquinones

Name of this compound: Ubiquinone-6
KEGG compound C17568
Also called: Coenzyme Q6

## Cross-references
CAS: 1065-31-2
PubChem: 96023913
ChEBI: 52971
LIPIDMAPS: LMPR02010002
NIKKAJI: J14.035J
